Pathway figure: Biosynthetic pathways of fatty alcohol
Paper: Optimization of fatty alcohol biosynthesis pathway for selectively enhanced production of C12/14 and C16/18 fatty alcohols in engineered Escherichia coli. Yan-Ning Zheng, et al. Microb Cell Fact. 2012;11:65-65. PMC3439321, Figure 1

Caption: Biosynthetic pathways of fatty alcohol. The nodes we selected for metabolic engineering are marked in bold. The real lines represent the native pathways of E. coli, while the broken line shows a nonnative pathway of the host. The actual genes used for each step are shown in italics. PD: pyruvate dehydrogenase; ACC: acetyl-CoA carboxylase; FAS: fatty acid synthase; ACP: acyl carrier protein; TE: thioesterase (‘tesA and BTE); ACS: acyl-CoA synthase (fadD, yngl and FAA2); FAR: fatty acyl-CoA reductase (FAR, acr1 and CER4).
